Text mining of the figure suggests these Homo sapiens genes: MAPK10, MAPK8, AKT3, AKT1, AKT2, MAPK14, MAPK9, MAPK11, NTRK1, MAPK3, MAPK13, MAPK1, RAC1, MAPK12, NGF

Caption: NGF-TrkA signaling induces Sprouty4 expression via MAPK pathway. Then, Sprouty4 acting through a negative feedback loop specifically inhibits MAPK pathway and Rac1 activation, thereby preventing neuronal differentiation of PC12 and DRG neurons.
Paper: Sprouty4 Is an Endogenous Negative Modulator of TrkA Signaling and Neuronal Differentiation Induced by NGF. Fernando C. Alsina, et al. PLoS One. 2012;7(2):e32087. PMC3285629, F8
Pathway figure: Sprouty4 Is an Endogenous Negative Modulator of TrkA Signaling and Neuronal Differentiation Induced by NGF
